CLEC3B (C-type lectin domain family 3, member B)
Signalling relations curated in SPIKE. Organism: Homo sapiens.

- Interacts with: PLAT (IP) [PMID 16189514]; THRAP3 (Y2H) [PMID 17145710, 17353931]; OSTF1 (Y2H) [PMID 17145710, 17353931]; KRT18 (Y2H) [PMID 17145710, 17353931]; SCGB3A1 (IP) [PMID 17353931]; OTUD4 (Y2H) [PMID 17145710, 17353931]; FGF13 (Y2H) [PMID 17145710, 17353931]